EC 3.4.22.56: caspase-3 (BRENDA) (part 1 of 13)
Reaction: strict requirement for an Asp residue at positions P1 and P4. It has a preferred cleavage sequence of Asp-Xaa-Xaa-Asp-/- with a hydrophobic amino-acid residue at P2 and a hydrophilic amino-acid residue at P3, although Val or Ala are also accepted at this position
Class: Hydrolases > Acting on peptide bonds (peptidases) > Cysteine endopeptidases
Synonyms: apopain, C14.003, Cas-3, CASP-3, CASP3, caspase 3, caspase-3, CPP-32, CPP32, CPP32/apopain, cystein aspartic-specific protease-3, cysteine aspartic acid-specific protease, cysteine protease CPP32, DEVDase, IRP, Lyccasp3, More, SBTc-3, SCA-1, SREBP cleavage activity 1, Yama protein, Yama/CPP32, ZCASP3

Protein:
- Homo sapiens, Xenopus laevis, Mus musculus, Rattus norvegicus, Danio rerio, Canis lupus familiaris, Bos taurus, Cricetulus griseus, Oryctolagus cuniculus, Mammalia [Srinivasula 1996, Zhivotovsky 1999, Nakajima 2000, Garcia-Calvo 1998, Garcia-Calvo 1999, Chang 2000, Thornberry 1997, van de Craen 1999, Talanian 1997, Samejima 1999, Hirata 1998, Bellido 2000, Decker 2000, Djerbi 2001, Mohr 1997, Guo 2001, Gottlob 1998, Han 2002, Krebs 2000, Rheaume 1997, Rössig 1999, Schlegel 1996, Roy 1997, Shin 2001, Takahashi 1996]
- further papers [Yabu 2001, Choong 2002, Essmann 2000, Perry 1997, Deveraux 1998, Mittl 1997, Margolin 1997, Pirhonen 2001, Bae 2001, Kisselev 2003, Tawa 2006, Wang 2005, Zhang 2006, Schlittenhardt 2005, Kravchenko 2005, Sliskovic 2006, Weng 2005, Clements 2005, Chakraborty 2006, Valencia 2007, Denault 2007, Huang 2008a, Ganesan 2006b, Aulabaugh 2007, Lu 2007]
- further papers [Song 2008, Cen 2008, Kiang 2007, Voss 2007, Wales 2007, Hote 2007, Samuel 2007, Pan 2007, Schweigreiter 2007, Vandaele 2007, Wang 2007, Valanne 2008, Nomura 2008, Cheah 2009, Ideo 2009, McGonigal 2008, Dharmapatni 2009, Artwohl 2009, Colantonio 2008, Sakai 2008, Podichetty 2009, Cao 2009, Dorai 2009, van Raam 2008, Goebel 2009]
- further papers [Azab 2009, Arisan 2009, Chan 2009, Meier 2008, Mustonen 2009, Schrieber 2008, Casely-Hayford 2009, Jen 2009, Bogazzi 2009, Epple 2009, Jeong 2009, Jin 2009, Bairey 2009, Huang 2008b, Butkinaree 2008, Anathy 2009, Frydrych 2008, Alam 2009, Hsiao 2009, Sharma 2008, Barry 2009, Parish 2009, Delloye-Bourgeois 2009, Kalm 2009, Shimmyo 2008]
- further papers [Camelo 2009, Caballero 2009, Gupta 2009, Park 2008, Shen 2008, Cheng 2009, Sun 2009, Du 2009, Chen 2009b, Azuma 2009, Bondarava 2009, Bae 2009, Bhutia 2009, Kim 2008, Stegh 2008, Li 2008, Guerleyen 2009, Coiras 2008, Chang 2009, Emmez 2010, Cao 2010, Dia 2010, Djordjevic 2010, Fouad 2010, Aghazadeh 2011]

References:
[Srinivasula 1996] Srinivasula, S.M.; Fernandes-Alnemri, T.; Zangrilli, J.; Robertson, N.; Armstrong, R.C.; Wang, L.; Trapani, J.A.; Tomaselli, K.J.; Litwack, G.; Alnemri E.S. The Ced-3/interleukin 1beta converting enzyme-like homolog Mch6 and the lamin-cleaving enzyme Mch2alpha are substrates for the apoptotic mediator CPP32 (1996), J. Biol. Chem., 271, 27099-27106.
[Zhivotovsky 1999] Zhivotovsky, B.; Samali, A.; Gahm, A.; Orrenius, S. Caspases: their intracellular localization and translocation during apoptosis (1999), Cell Death Differ., 6, 644-651.
[Nakajima 2000] Nakajima, K.; Takahashi, A.; Yaoita, Y. Structure, expression, and function of the Xenopus laevis caspase family (2000), J. Biol. Chem., 275, 10484-10491.
[Garcia-Calvo 1998] Garcia-Calvo, M.; Peterson, E.P.; Leiting, B.; Ruel, R.; Nicholson, D.W.; Thornberry, N.A. Inhibition of human caspases by peptide-based and macromolecular inhibitors (1998), J. Biol. Chem., 273, 32608-32613.
[Garcia-Calvo 1999] Garcia-Calvo, M.; Peterson, E.P.; Rasper, D.M.; Vaillancourt, J.P.; Zamboni, R.; Nicholson, D.W.; Thornberry, N.A. Purification and catalytic properties of human caspase family members (1999), Cell Death Differ., 6, 362-369.
[Chang 2000] Chang, H.Y.; Yang, X. Proteases from cell suicide: functions and regulation of caspases (2000), Microbiol. Mol. Biol. Rev., 64, 821-846.
[Thornberry 1997] Thornberry, N.A.; Rano, T.A.; Peterson, E.P.; et al. A combinatorial approach defines specificities of members of the caspase family and granzyme B. Functional relationships established for key mediators of apoptosis (1997), J. Biol. Chem., 272, 17907-17911.
[van de Craen 1999] van de Craen, M.; Berx, G.; van den Brande, I.; Fiers, W.; Declercq, W.; Vandenabeele, P. Proteolytic cleavage of beta-catenin by caspases: an in vitro analysis (1999), FEBS Lett., 458, 167-170.
[Talanian 1997] Talanian, R.V.; Quinlan, C.; Trautz, S.; Hackett, M.C.; Mankovich, J.A.; Banach, D.; Ghayur, T.; Brady, K.D.; Wong, W.W. Substrate specificities of caspase family proteases (1997), J. Biol. Chem., 272, 9677-9682.
[Samejima 1999] Samejima, K.; Svigen, P.A.; Basi, G.S.; Kottke, T.; Mesner, P.W.; Stewart, L.; Durrieu, F.; Poirier, G.G.; Alnemri, E.S.; Champoux, J.J.; Kaufmann, S.H.; Earnshaw, W.C. caspase-mediated cleavage of DNA topoisomerase I at unconventional sites during apoptosis (1999), J. Biol. Chem., 274, 4335-4340.
[Hirata 1998] Hirata, H.; Takahashi, A.; Kobayashi, S.; Yonehara, S.; Sawai, H.; Okazaki, T.; Yamamoto, K.; Sasada, M. Caspases are activated in a branched protease cascade and control didtinct downstream processes in fas-induced apoptosis (1998), J. Exp. Med., 187, 587-600.
[Bellido 2000] Bellido, T.; Huening, M.; Raval-Pandya, M.; Manolagas, S.C.; Christakos, S. Calbindin-D28k is expressed in osteoblastic cells and suppresses their apoptosis by inhibiting caspase-3 activity (2000), J. Biol. Chem., 275, 26328-26332.
[Decker 2000] Decker, P.; Isenberg, D.; Muller, S. Inhibition of caspase-3-mediated poly(ADP-ribose) polymerase (PARP) apoptotic cleavage by human PARP autoantibodies and effect on cells undergoing apoptosis (2000), J. Biol. Chem., 275, 9043-9046.
[Djerbi 2001] Djerbi, M.; Darreh-Shori, T.; Zhivotovsky, B.; Grandien, A. Characterization of the human FLICE-inhibitory protein locus and comparison of the anti-apoptotic activity of four different FLIP isoforms (2001), Scand. J. Immunol., 54, 180-189.
[Mohr 1997] Mohr, S.; Zech, B.; Lapetina, E.G.; Brune, B. Inhibition of caspase-3 by S-nitrosation and oxidation caused by nitric oxide (1997), Biochem. Biophys. Res. Commun., 238, 387-391.
[Guo 2001] Guo, Z.; Xian, M.; Zhang, W.; McGill, A.; Wang, P.G. N-nitrosoanilines: a new class of caspase-3 inhibitors (2001), Bioorg. Med. Chem., 9, 99-106.
[Gottlob 1998] Gottlob, K.; Fulco, M.; Levrero, M.; Graessmann, A. The hepatitis B virus HBx protein inhibits caspase 3 activity (1998), J. Biol. Chem., 273, 33347-33353.
[Han 2002] Han, B.H.; Xu, D.; Choi, J.; Han, Y.; Xanthoudakis, S.; Roy, S.; Tam, J.; Vaillancourt, J.; Colucci, J.; Siman, R.; Giroux, A.; Robertson, G.S.; Zamboni, R.; Nicholson, D.W.; Holtzman, D.M. Selective, reversible caspase-3 inhibitor is neuroprotective and reveals distinct pathways of cell death after neonatal hypoxic-ischemic brain injury (2002), J. Biol. Chem., 277, 30128-30136.
[Krebs 2000] Krebs, J.F.; Srinivasan, A.; Wong, A.M.; Tomaselli, K.J.; Fritz, L.C.; Wu, J.C. Heavy membrane-associated caspase 3: identification, isolation, and characterization (2000), Biochemistry, 39, 16056-16063.
[Rheaume 1997] Rheaume, E.; Cohen, L.Y.; Uhlmann, F.; Lazure, C.; Alam, A.; Hurwitz, J.; Sekaly, R.P.; Denis, F. The large subunit of replication factor C is a substrate for caspase-3 in vitro and is cleaved by a caspase-3-like protease during Fas-mediated apoptosis (1997), EMBO J., 16, 6346-6354.
[Rössig 1999] Rössig, L.; Fichtlscherer, B.; Breitschopf, K.; Haendeler, J.; Zeiher, A.M.; Mulsch, A.; Dimmeler, S. Nitric oxide inhibits caspase-3 by S-nitrosation in vivo (1999), J. Biol. Chem., 274, 6823-6826.
[Schlegel 1996] Schlegel, J.; Peters, I.; Orrenius, S.; Miller, D.K.; Thornberry, N.A.; Yamin, T.T.; Nicholson, D.W. CPP32/apopain is a key interleukin 1beta converting enzyme-like protease involved in Fas-mediated apoptosis (1996), J. Biol. Chem., 271, 1841-1844.
[Roy 1997] Roy, N.; Deveraux, Q.L.; Takahashi, R.; Salvesen, G.S.; Reed, J.C. The c-IAP-1 and c-IAP-2 proteins are direct inhibitors of specific caspases (1997), EMBO J., 16, 6914-6925.
[Shin 2001] Shin, S.; Sung, B.J.; Cho, Y.S.; Kim, H.J.; Ha, N.C.; Hwang, J.I.; Chung, C.W.; Jung, Y.K.; Oh, B.H. An anti-apoptotic protein human survivin is a direct inhibitor of caspase-3 and -7 (2001), Biochemistry, 40, 1117-1123.
[Takahashi 1996] Takahashi, A.; Alnemri, E.S.; Lazebnik, Y.A.; Fernandes-Alnemri, T.; Litwack, G.; Moir, R.D.; Goldman, R.D.; Poirier, G.G.; Kaufmann, S.H.; Earnshaw, W.C. Cleavage of lamin A by Mch2 alpha but not CPP32: multiple interleukin 1 beta-converting enzyme-related proteases with distinct substrate recognition properties are active in apoptosis (1996), Proc. Natl. Acad. Sci. USA, 93, 8395-8400.
[Yabu 2001] Yabu, T.; Kishi, S.; Okazaki, T.; Yamashita, M. Characterization of zebrafish caspase-3 and induction of apoptosis through ceramide generation in fish fathead minnow tailbud cells and zebrafish embryo (2001), Biochem. J., 360, 39-47.
[Choong 2002] Choong, I.C.; Lew, W.; Lee, D.; Pham, P.; Burdett, M.T.; Lam, J.W.; Wiesmann, C.; Luong, T.N.; Fahr, B.; DeLano, W.L.; McDowell, R.S.; Allen, D.A.; Erlanson, D.A.; Gordon, E.M.; O'Brien, T. Identification of potent and selective small-molecule inhibitors of caspase-3 through the use of extended tethering and structure-based drug design (2002), J. Med. Chem., 45, 5005-5022.
[Essmann 2000] Essmann, F.; Wieder, T.; Otto, A.; Muller, E.C.; Dorken, B.; Daniel, P.T. GDP dissociation inhibitor D4-GDI (Rho-GDI 2), but not the homologous rho-GDI 1, is cleaved by caspase-3 during drug-induced apoptosis (2000), Biochem. J., 346, 777-783.
[Perry 1997] Perry, D.K.; Smyth, M.J.; Stennicke, H.R.; Salvesen, G.S.; Duriez, P.; Poirier, G.G.; Hannun, Y.A. Zinc is a potent inhibitor of the apoptotic protease, caspase-3. A novel target for zinc in the inhibition of apoptosis (1997), J. Biol. Chem., 272, 18530-18533.
[Deveraux 1998] Deveraux, Q.L.; Roy, N.; Stennicke, H.R.; Van Arsdale, T.; Zhou, Q.; Srinivasula, S.M.; Alnemri, E.S.; Salvesen, G.S.; Reed, J.C. IAPs block apoptotic events induced by caspase-8 and cytochrome c by direct inhibition of distinct caspases (1998), EMBO J., 17, 2215-2223.
[Mittl 1997] Mittl, P.R.E.; di Marco, S.; Krebs, J.F.; et al. Structure of recombinant human CPP32 in complex with the tetrapeptide acetyl-Asp-Val-Ala-Asp fluoromethyl ketone (1997), J. Biol. Chem., 272, 6539-6547.
[Margolin 1997] Margolin, N.; Raybuck, S.A.; Wilson, K.P.; Chen, W.; Fox, T.; Gu, Y.; Livingston, D.J. Substrate and inhibitor specificity of interleukin-1beta-converting enzyme and related caspases (1997), J. Biol. Chem., 272, 7223-7228.
[Pirhonen 2001] Pirhonen, J.; Sareneva, T.; Julkunen, I.; Matikainen, S. Virus infection induces proteolytic processing of IL-18 in human macrophages via caspase-1 and caspase-3 activation (2001), Eur. J. Immunol., 31, 726-733.
[Bae 2001] Bae, S.S.; Choi, J.H.; Oh, Y.S.; Perry, D.K.; Ryu, S.H.; Suh, P.G. Proteolytic cleavage of epidermal growth factor receptor by caspases (2001), FEBS Lett., 491, 16-20.
[Kisselev 2003] Kisselev, A.F.; Garcia-Calvo, M.; Overkleeft, H.S.; Peterson, E.; Pennington, M.W.; Ploegh, H.L.; Thornberry, N.A.; Goldberg, A.L. the caspase-like sites of proteasomes, their substrate specificity, new inhibitors and substrates, and allosteric interactions with the trypsin-like sites (2003), J. Biol. Chem., 278, 35869-35877.
[Tawa 2006] Tawa, P.; Giroux, A.; Grimm, E.; Han, Y.; Nicholson, D.W.; Xanthoudakis, S. Correlating the fractional inhibition of caspase-3 in NT2 cells with apoptotic markers using an active-caspase-3 enzyme-linked immunosorbent assay (2006), Anal. Biochem., 350, 32-40.
[Wang 2005] Wang, Z.Q.; Liao, J.; Diwu, Z. N-DEVD-N-morpholinecarbonyl-rhodamine 110: novel caspase-3 fluorogenic substrates for cell-based apoptosis assay (2005), Bioorg. Med. Chem. Lett., 15, 2335-2338.
[Zhang 2006] Zhang, Y.; Bhavnani, B.R. Glutamate-induced apoptosis in neuronal cells is mediated via caspase-dependent and independent mechanisms involving calpain and caspase-3 proteases as well as apoptosis inducing factor (AIF) and this process is inhibited by equine estrogens (2006), BMC Neurosci., 7, 49.
[Schlittenhardt 2005] Schlittenhardt, D.; Schmiedt, W.; Bonaterra, G.A.; Metz, J.; Kinscherf, R. Colocalization of oxidized low-density lipoprotein, caspase-3, cyclooxygenase-2, and macrophage migration inhibitory factor in arteriosclerotic human carotid arteries (2005), Cell Tissue Res., 322, 425-435.
[Kravchenko 2005] Kravchenko, D.V.; Kysil, V.M.; Tkachenko, S.E.; Maliarchouk, S.; Okun, I.M.; Ivachtchenko, A.V. Pyrrolo[3,4-c]quinoline-1,3-diones as potent caspase-3 inhibitors. Synthesis and SAR of 2-substituted 4-methyl-8-(morpholine-4-sulfonyl)-pyrrolo[3,4-c]quinoline-1,3-diones (2005), Eur. J. Med. Chem., 40, 1377-1383.
[Sliskovic 2006] Sliskovic, I.; Mutus, B. Reversible inhibition of caspase-3 activity by iron(III): potential role in physiological control of apoptosis (2006), FEBS Lett., 580, 2233-2237.
[Weng 2005] Weng, C.; Li, Y.; Xu, D.; Shi, Y.; Tang, H. Specific cleavage of Mcl-1 by caspase-3 in tumor necrosis factor-related apoptosis-inducing ligand (TRAIL)-induced apoptosis in Jurkat leukemia T cells (2005), J. Biol. Chem., 280, 10491-10500.
[Clements 2005] Clements, K.M.; Burton-Wurster, N.; Nuttall, M.E.; Lust, G. Caspase-3/7 inhibition alters cell morphology in mitomycin-C treated chondrocytes (2005), J. Cell. Physiol., 205, 133-140.
[Chakraborty 2006] Chakraborty, C.; Nandi, S.S.; Sinha, S.; Gera, V.K. Zebrafish caspase-3: molecular cloning, characterization, crystallization and phylogenetic analysis (2006), Protein Pept. Lett., 13, 633-640.
[Valencia 2007] Valencia, C.A.; Bailey, C.; Liu, R. Novel zebrafish caspase-3 substrates (2007), Biochem. Biophys. Res. Commun., 361, 311-316.
[Denault 2007] Denault, J.B.; Eckelman, B.P.; Shin, H.; Pop, C.; Salvesen, G.S. Caspase 3 attenuates XIAP (X-linked inhibitor of apoptosis protein)-mediated inhibition of caspase 9 (2007), Biochem. J., 405, 11-19.
[Huang 2008a] Huang, Z.; Pinto, J.T.; Deng, H.; Richie, J.P. Inhibition of caspase-3 activity and activation by protein glutathionylation (2008), Biochem. Pharmacol., 75, 2234-2244.
[Ganesan 2006b] Ganesan, R.; Jelakovic, S.; Campbell, A.J.; Li, Z.Z.; Asgian, J.L.; Powers, J.C.; Gruetter, M.G. Exploring the S4 and S1 prime subsite specificities in caspase-3 with aza-peptide epoxide inhibitors (2006), Biochemistry, 45, 9059-9067.
[Aulabaugh 2007] Aulabaugh, A.; Kapoor, B.; Huang, X.; Dollings, P.; Hum, W.T.; Banker, A.; Wood, A.; Ellestad, G. Biochemical and biophysical characterization of inhibitor binding to caspase-3 reveals induced asymmetry (2007), Biochemistry, 46, 9462-9471.
[Lu 2007] Lu, W.; Lee, H.K.; Xiang, C.; Finniss, S.; Brodie, C. The phosphorylation of tyrosine 332 is necessary for the caspase 3-dependent cleavage of PKCdelta and the regulation of cell apoptosis (2007), Cell. Signal., 19, 2165-2173.
[Song 2008] Song, J.J.; Lee, Y.J. Differential cleavage of Mst1 by caspase-7/-3 is responsible for TRAIL-induced activation of the MAPK superfamily (2008), Cell. Signal., 20, 892-906.
[Cen 2008] Cen, H.; Mao, F.; Aronchik, I.; Fuentes, R.J.; Firestone, G.L. DEVD-NucView488: a novel class of enzyme substrates for real-time detection of caspase-3 activity in live cells (2008), FASEB J., 22, 2243-2252.
[Kiang 2007] Kiang, J.G.; Bowman, P.D.; Lu, X.; Li, Y.; Wu, B.W.; Loh, H.H.; Tsen, K.T.; Tsokos, G.C. Geldanamycin inhibits hemorrhage-induced increases in caspase-3 activity: role of inducible nitric oxide synthase (2007), J. Appl. Physiol., 103, 1045-1055.
[Voss 2007] Voss, O.H.; Batra, S.; Kolattukudy, S.J.; Gonzalez-Mejia, M.E.; Smith, J.B.; Doseff, A.I. Binding of caspase-3 prodomain to heat shock protein 27 regulates monocyte apoptosis by inhibiting caspase-3 proteolytic activation (2007), J. Biol. Chem., 282, 25088-25099.
[Wales 2007] Wales, S.Q.; Li, B.; Laing, J.M.; Aurelian, L. The herpes simplex virus type 2 gene ICP10PK protects from apoptosis caused by nerve growth factor deprivation through inhibition of caspase-3 activation and XIAP up-regulation (2007), J. Neurochem., 103, 365-379.
[Hote 2007] Hote, P.T.; Sahoo, R.; Jani, T.S.; Ghare, S.S.; Chen, T.; Joshi-Barve, S.; McClain, C.J.; Barve, S.S. Ethanol inhibits methionine adenosyltransferase II activity and S-adenosylmethionine biosynthesis and enhances caspase-3-dependent cell death in T lymphocytes: relevance to alcohol-induced immunosuppression (2007), J. Nutr. Biochem., 19, 384-391.
[Samuel 2007] Samuel, M.A.; Morrey, J.D.; Diamond, M.S. Caspase 3-dependent cell death of neurons contributes to the pathogenesis of West Nile virus encephalitis (2007), J. Virol., 81, 2614-2623.
[Pan 2007] Pan, J.; Quintas-Cardama, A.; Manshouri, T.; Giles, F.J.; Lamb, P.; Tefferi, A.; Cortes, J.; Kantarjian, H.; Verstovsek, S. The novel tyrosine kinase inhibitor EXEL-0862 induces apoptosis in human FIP1L1-PDGFR-alpha-expressing cells through caspase-3-mediated cleavage of Mcl-1 (2007), Leukemia, 21, 1395-1404.
[Schweigreiter 2007] Schweigreiter, R.; Stasyk, T.; Contarini, I.; Frauscher, S.; Oertle, T.; Klimaschewski, L.; Huber, L.A.; Bandtlow, C.E. Phosphorylation-regulated cleavage of the reticulon protein Nogo-B by caspase-7 at a noncanonical recognition site (2007), Proteomics, 7, 4457-4467.
[Vandaele 2007] Vandaele, L.; Mateusen, B.; Maes, D.G.; de Kruif, A.; Van Soom, A. Temporal detection of caspase-3 and -7 in bovine in vitro produced embryos of different developmental capacity (2007), Reproduction, 133, 709-718.
[Wang 2007] Wang, C.; Wu, X.; Chen, M.; Duan, W.; Sun, L.; Yan, M.; Zhang, L. Emodin induces apoptosis through caspase 3-dependent pathway in HK-2 cells (2007), Toxicology, 231, 120-128.
[Valanne 2008] Valanne, A.; Malmi, P.; Appelblom, H.; Niemelae, P.; Soukka, T. A dual-step fluorescence resonance energy transfer-based quenching assay for screening of caspase-3 inhibitors (2008), Anal. Biochem., 375, 71-81.
[Nomura 2008] Nomura, M.; Takahashi, T.; Uesugi, A.; Tanaka, R.; Kobayashi, S. Inotodiol, a lanostane triterpenoid, from Inonotus obliquus inhibits cell proliferation through caspase-3-dependent apoptosis (2008), Anticancer Res., 28, 2691-2696.
[Cheah 2009] Cheah, Y.H.; Nordin, F.J.; Tee, T.T.; Azimahtol, H.L.; Abdullah, N.R.; Ismail, Z. Antiproliferative property and apoptotic effect of xanthorrhizol on MDA-MB-231 breast cancer cells (2009), Anticancer Res., 28, 3677-3689.
[Ideo 2009] Ideo, A.; Hashimoto, K.; Shimada, J.; Kawase, M.; Sakagami, H. Type of cell death induced by alpha-trifluoromethyl acyloins in oral squamous cell carcinoma (2009), Anticancer Res., 29, 175-181.
[McGonigal 2008] McGonigal, K.; Tanha, J.; Palazov, E.; Li, S.; Gueorguieva-Owens, D.; Pandey, S. Isolation and functional characterization of single domain antibody modulators of caspase-3 and apoptosis (2008), Appl. Biochem. Biotechnol., 157, 226-236.
[Dharmapatni 2009] Dharmapatni, A.A.; Smith, M.D.; Findlay, D.M.; Holding, C.A.; Evdokiou, A.; Ahern, M.J.; Weedon, H.; Chen, P.; Screaton, G.; Xu, X.N.; Haynes, D.R. Elevated expression of caspase-3 inhibitors, survivin and xIAP correlates with low levels of apoptosis in active rheumatoid synovium (2009), Arthritis Res. Ther., 11, R13.
[Artwohl 2009] Artwohl, M.; Lindenmair, A.; Roden, M.; Waldhaeusl, W.K.; Freudenthaler, A.; Klosner, G.; Ilhan, A.; Luger, A.; Baumgartner-Parzer, S.M. Fatty acids induce apoptosis in human smooth muscle cells depending on chain length, saturation, and duration of exposure (2009), Atherosclerosis, 202, 351-362.
[Colantonio 2008] Colantonio, P.; Leboffe, L.; Bolli, A.; Marino, M.; Ascenzi, P.; Luisi, G. Human caspase-3 inhibition by Z-tLeu-Asp-H: tLeu(P2) counterbalances Asp(P4) and Glu(P3) specific inhibitor truncation (2008), Biochem. Biophys. Res. Commun., 377, 757-762.
[Sakai 2008] Sakai, J.; Yoshimori, A.; Nose, Y.; Mizoroki, A.; Okita, N.; Takasawa, R.; Tanuma, S. Structure-based discovery of a novel non-peptidic small molecular inhibitor of caspase-3 (2008), Bioorg. Med. Chem., 16, 4854-4859.
[Podichetty 2009] Podichetty, A.K.; Faust, A.; Kopka, K.; Wagner, S.; Schober, O.; Schaefers, M.; Haufe, G. Fluorinated isatin derivatives. Part 1: synthesis of new N-substituted (S)-5-[1-(2-methoxymethylpyrrolidinyl)sulfonyl]isatins as potent caspase-3 and -7 inhibitors (2009), Bioorg. Med. Chem., 17, 2680-2688.
[Cao 2009] Cao, X.H.; Liao, Z.Y.; Wang, C.L.; Cai, P.; Yang, W.Y.; Lu, M.F.; Huang, G.W. Purification and antitumour activity of a lipopeptide biosurfactant produced by Bacillus natto TK-1 (2009), Biotechnol. Appl. Biochem., 52, 97-106.
[Dorai 2009] Dorai, H.; Kyung, Y.S.; Ellis, D.; Kinney, C.; Lin, C.; Jan, D.; Moore, G.; Betenbaugh, M.J. Expression of anti-apoptosis genes alters lactate metabolism of chinese hamster ovary cells in culture (2009), Biotechnol. Bioeng., 103, 592-608.
[van Raam 2008] van Raam, B.J.; Drewniak, A.; Groenewold, V.; van den Berg, T.K.; Kuijpers, T.W. Granulocyte colony-stimulating factor delays neutrophil apoptosis by inhibition of calpains upstream of caspase-3 (2008), Blood, 112, 2046-2054.
[Goebel 2009] Goebel, D.J. Selective blockade of CaMKII-alpha inhibits NMDA-induced caspase-3-dependent cell death but does not arrest PARP-1 activation or loss of plasma membrane selectivity in rat retinal neurons (2009), Brain Res., 1256, 190-204.
[Azab 2009] Azab, S.S.; Salama, S.A.; Abdel-Naim, A.B.; Khalifa, A.E.; El-Demerdash, E.; Al-Hendy, A. 2-Methoxyestradiol and multidrug resistance: can 2-methoxyestradiol chemosensitize resistant breast cancer cells? (2009), Breast Cancer Res. Treat., 113, 9-19.
[Arisan 2009] Arisan, E.D.; Kutuk, O.; Tezil, T.; Bodur, C.; Telci, D.; Basaga, H. Small inhibitor of Bcl-2, HA14-1, selectively enhanced the apoptotic effect of cisplatin by modulating Bcl-2 family members in MDA-MB-231 breast cancer cells (2009), Breast Cancer Res. Treat., 119, 271-281.
[Chan 2009] Chan, Q.K.; Ngan, H.Y.; Ip, P.P.; Liu, V.W.; Xue, W.C.; Cheung, A.N. Tumor suppressor effect of follistatin-like 1 in ovarian and endometrial carcinogenesis: a differential expression and functional analysis (2009), Carcinogenesis, 30, 114-121.
[Meier 2008] Meier, M.; Nitschke, M.; Hocke, C.; Kramer, J.; Jabs, W.; Steinhoff, J.; Schutt, M. Insulin inhibits caspase-3 activity in human renal tubular epithelial cells via the PI3-kinase/Akt pathway (2008), Cell. Physiol. Biochem., 21, 279-286.
[Mustonen 2009] Mustonen, H.; Puolakkainen, P.; Kemppainen, E.; Kiviluoto, T.; Kivilaakso, E. Taurocholate potentiates ethanol-induced NF-kappaB activation and inhibits caspase-3 activity in cultured rat gastric mucosal cells (2009), Digest. Dis. Sci., 54, 928-936.
[Schrieber 2008] Schrieber, S.J.; Wen, Z.; Vourvahis, M.; Smith, P.C.; Fried, M.W.; Kashuba, A.D.; Hawke, R.L. The pharmacokinetics of silymarin is altered in patients with hepatitis C virus and nonalcoholic fatty liver disease and correlates with plasma caspase-3/7 activity (2008), Drug Metab. Dispos., 36, 1909-1916.
[Casely-Hayford 2009] Casely-Hayford, M.A.; Nicholas, S.A.; Sumbayev, V.V. Azinomycin epoxide induces activation of apoptosis signal-regulating kinase 1 (ASK1) and caspase 3 in a HIF-1alpha-independent manner in human leukaemia myeloid macrophages (2009), Eur. J. Pharmacol., 602, 262-267.
[Jen 2009] Jen, C.Y.; Lin, C.Y.; Leu, S.F.; Huang, B.M. Cordycepin induced MA-10 mouse Leydig tumor cell apoptosis through caspase-9 pathway (2009), Evid. Based. Complement Alternat. Med., 2009, 1-10.
[Bogazzi 2009] Bogazzi, F.; Ultimieri, F.; Raggi, F.; Russo, D.; Lombardi, M.; Cosci, C.; Brogioni, S.; Gasperi, M.; Bartalena, L.; Martino, E. Reduced colonic apoptosis in mice overexpressing bovine growth hormone occurs through changes in several kinase pathways (2009), Growth Horm. IGF Res., 19, 432-441.
[Epple 2009] Epple, H.J.; Schneider, T.; Troeger, H.; Kunkel, D.; Allers, K.; Moos, V.; Amasheh, M.; Loddenkemper, C.; Fromm, M.; Zeitz, M.; Schulzke, J.D. Impairment of the intestinal barrier is evident in untreated but absent in suppressively treated HIV-infected patients (2009), Gut, 58, 220-227.
[Jeong 2009] Jeong, I.G.; Kim, S.H.; Jeon, H.G.; Kim, B.H.; Moon, K.C.; Lee, S.E.; Lee, E. Prognostic value of apoptosis-related markers in urothelial cancer of the upper urinary tract (2009), Hum. Pathol., 40, 668-677.
[Jin 2009] Jin, D.; Ojcius, D.M.; Sun, D.; Dong, H.; Luo, Y.; Mao, Y.; Yan, J. Leptospira interrogans induces apoptosis in macrophages via caspase-8- and caspase-3-dependent pathways (2009), Infect. Immun., 77, 799-809.
[Bairey 2009] Bairey, O.; Vanichkin, A.; Shpilberg, O. Arsenic-trioxide-induced apoptosis of chronic lymphocytic leukemia cells (2009), Int. J. Lab. Hematol., 32, e77-85.
[Huang 2008b] Huang, H.S.; Lee, E.Y. Protein phosphatase-1 inhibitor-3 is an in vivo target of caspase-3 and participates in the apoptotic response (2008), J. Biol. Chem., 283, 18135-18146.
[Butkinaree 2008] Butkinaree, C.; Cheung, W.D.; Park, S.; Park, K.; Barber, M.; Hart, G.W. Characterization of beta-N-acetylglucosaminidase cleavage by caspase-3 during apoptosis (2008), J. Biol. Chem., 283, 23557-23566.
[Anathy 2009] Anathy, V.; Aesif, S.W.; Guala, A.S.; Havermans, M.; Reynaert, N.L.; Ho, Y.S.; Budd, R.C.; Janssen-Heininger, Y.M. Redox amplification of apoptosis by caspase-dependent cleavage of glutaredoxin 1 and S-glutathionylation of Fas (2009), J. Cell Biol., 184, 241-252.
[Frydrych 2008] Frydrych, I.; Mlejnek, P. Serine protease inhibitors N-alpha-tosyl-L-lysinyl-chloromethylketone (TLCK) and N-tosyl-L-phenylalaninyl-chloromethylketone (TPCK) do not inhibit caspase-3 and caspase-7 processing in cells exposed to pro-apoptotic inducing stimuli (2008), J. Cell. Biochem., 105, 1501-1506.
[Alam 2009] Alam, M.M.; Mohammad, A.A.; Shuaib, U.; Wang, C.; Ghani, U.; Schwindt, B.; Todd, K.G.; Shuaib, A. Homocysteine reduces endothelial progenitor cells in stroke patients through apoptosis (2009), J. Cereb. Blood Flow Metab., 29, 157-165.
[Hsiao 2009] Hsiao, Y.P.; Huang, H.L.; Lai, W.W.; Chung, J.G.; Yang, J.H. Antiproliferative effects of lactic acid via the induction of apoptosis and cell cycle arrest in a human keratinocyte cell line (HaCaT) (2009), J. Dermatol. Sci., 54, 175-184.
[Sharma 2008] Sharma, S.; Ravichandran, V.; Jain, P.K.; Mourya, V.K.; Agrawal, R.K. Prediction of caspase-3 inhibitory activity of 1,3-dioxo-4-methyl-2,3-dihydro-1h-pyrrolo[3,4-c] quinolines: QSAR study (2008), J. Enzyme Inhib. Med. Chem., 23, 424-431.
[Barry 2009] Barry, G.M.; Breakwell, L.; Fragkoudis, R.; Attarzadeh-Yazdi, G.; Rodriguez-Andres, J.; Kohl, A.; Fazakerley, J.K. PKR acts early in infection to suppress Semliki Forest virus production and strongly enhances the type-I interferon response (2009), J. Gen. Virol., 90, 1382-1391.
[Parish 2009] Parish, S.T.; Wu, J.E.; Effros, R.B. Modulation of T lymphocyte replicative senescence via TNF-{alpha} inhibition: role of caspase-3 (2009), J. Immunol., 182, 4237-4243.
[Delloye-Bourgeois 2009] Delloye-Bourgeois, C.; Brambilla, E.; Coissieux, M.M.; Guenebeaud, C.; Pedeux, R.; Firlej, V.; Cabon, F.; Brambilla, C.; Mehlen, P.; Bernet, A. Interference with netrin-1 and tumor cell death in non-small cell lung cancer (2009), J. Natl. Cancer Inst., 101, 237-247.
[Kalm 2009] Kalm, M.; Lannering, B.; Bjoerk-Eriksson, T.; Blomgren, K. Irradiation-induced loss of microglia in the young brain (2009), J. Neuroimmunol., 206, 70-75.
[Shimmyo 2008] Shimmyo, Y.; Kihara, T.; Akaike, A.; Niidome, T.; Sugimoto, H. Three distinct neuroprotective functions of myricetin against glutamate-induced neuronal cell death: involvement of direct inhibition of caspase-3 (2008), J. Neurosci. Res., 86, 1836-1845.
[Camelo 2009] Camelo, S.; Lajavardi, L.; Bochot, A.; Goldenberg, B.; Naud, M.C.; Brunel, N.; Lescure, B.; Klein, C.; Fattal, E.; Behar-Cohen, F.; de Kozak, Y. Protective effect of intravitreal injection of vasoactive intestinal peptide-loaded liposomes on experimental autoimmune uveoretinitis (2009), J. Ocul. Pharmacol. Ther., 25, 9-21.
[Caballero 2009] Caballero, B.; Vega-Naredo, I.; Sierra, V.; Huidobro-Fernandez, C.; Soria-Valles, C.; De Gonzalo-Calvo, D.; Tolivia, D.; Pallas, M.; Camins, A.; Rodriguez-Colunga, M.J.; Coto-Montes, A. Melatonin alters cell death processes in response to age-related oxidative stress in the brain of senescence-accelerated mice (2009), J. Pineal Res., 46, 106-114.
[Gupta 2009] Gupta, S.; Agrawal, S.; Gollapudi, S. Differential effect of human herpesvirus 6A on cell division and apoptosis among naive and central and effector memory CD4+ and CD8+ T-cell subsets (2009), J. Virol., 83, 5442-5450.
[Park 2008] Park, M.J.; Kwon, H.Y.; Lee, E.O.; Lee, H.J.; Ahn, K.S.; Kim, M.O.; Kim, C.H.; Ahn, K.S.; Kim, S.H. DMNQ-S17 inhibits constitutive NF-kappaB activation leading to induction of apoptosis through the activation of caspase-3 in human myeloid leukemia U937 cells (2008), Life Sci., 83, 460-467.
[Shen 2008] Shen, L.; Zeng, S.; Chen, J.; Zhong, M.; Yang, H.; Yao, R.; Shen, H. E1A inhibits the proliferation of human cervical cancer cells (HeLa cells) by apoptosis induction through activation of HER-2/Neu/caspase-3 pathway (2008), Med. Oncol., 25, 222-228.
[Cheng 2009] Cheng, G.; Zhu, L.; Mahato, R.I. Caspase-3 gene silencing for inhibiting apoptosis in insulinoma cells and human islets (2009), Mol. Pharm., 5, 1093-1102.
[Sun 2009] Sun, M.; Zhao, Y.; Gu, Y.; Xu, C. Inhibition of nNOS reduces ischemic cell death through down-regulating calpain and caspase-3 after experimental stroke (2009), Neurochem. Int., 54, 339-346.
[Du 2009] Du, Y.; Li, C.; Hu, W.W.; Song, Y.J.; Zhang, G.Y. Neuroprotection of preconditioning against ischemic brain injury in rat hippocampus through inhibition of the assembly of GluR6-PSD95-mixed lineage kinase 3 signaling module via nuclear and non-nuclear pathways (2009), Neuroscience, 161, 370-380.
[Chen 2009b] Chen, Y.W.; Lin, G.J.; Chia, W.T.; Lin, C.K.; Chuang, Y.P.; Sytwu, H.K. Triptolide exerts anti-tumor effect on oral cancer and KB cells in vitro and in vivo (2009), Oral Oncol., 45, 562-568.
[Azuma 2009] Azuma, H.; Yoshida, Y.; Paul, D.; Shinoda, S.; Tsukube, H.; Nagasaki, T. Cytochrome c-binding "proteo-dendrimers" as new types of apoptosis inhibitors working in HeLa cell systems (2009), Org. Biomol. Chem., 7, 1700-1704.
[Bondarava 2009] Bondarava, M.; Li, T.; Endl, E.; Wehner, F. alpha-ENaC is a functional element of the hypertonicity-induced cation channel in HepG2 cells and it mediates proliferation (2009), Pflugers Arch., 458, 675-687.
[Bae 2009] Bae, K.H.; Moon, C.W.; Lee, Y.; Park, T.G. Intracellular delivery of heparin complexed with chitosan-g-poly(ethylene glycol) for inducing apoptosis (2009), Pharm. Res., 26, 93-100.
[Bhutia 2009] Bhutia, S.K.; Mallick, S.K.; Maiti, S.; Maiti, T.K. Inhibitory effect of Abrus abrin-derived peptide fraction against Daltons lymphoma ascites model (2009), Phytomedicine, 16, 377-385.
[Kim 2008] Kim, K.W.; Moretti, L.; Lu, B. M867, a novel selective inhibitor of caspase-3 enhances cell death and extends tumor growth delay in irradiated lung cancer models (2008), PLoS ONE, 3, e2275.
[Stegh 2008] Stegh, A.H.; Kesari, S.; Mahoney, J.E.; Jenq, H.T.; Forloney, K.L.; Protopopov, A.; Louis, D.N.; Chin, L.; DePinho, R.A. Bcl2L12-mediated inhibition of effector caspase-3 and caspase-7 via distinct mechanisms in glioblastoma (2008), Proc. Natl. Acad. Sci. USA, 105, 10703-10708.
[Li 2008] Li, C.; Wu, Z.; Liu, M.; Pazgier, M.; Lu, W. Chemically synthesized human survivin does not inhibit caspase-3 (2008), Protein Sci., 17, 1624-1629.
[Guerleyen 2009] Guerleyen, H.; Christiansen, H.; Tello, K.; Dudas, J.; Hermann, R.M.; Rave-Fraenk, M.; Hess, C.F.; Ramadori, G.; Saile, B. Irradiation leads to sensitization of hepatocytes to TNF-alpha-mediated apoptosis by upregulation of IkappaB expression (2009), Radiat. Environ. Biophys., 48, 85-94.
[Coiras 2008] Coiras, M.; Lopez-Huertas, M.R.; Mateos, E.; Alcami, J. Caspase-3-mediated cleavage of p65/RelA results in a carboxy-terminal fragment that inhibits IkappaBalpha and enhances HIV-1 replication in human T lymphocytes (2008), Retrovirology, 5, 109.
[Chang 2009] Chang, C.H.; Yu, F.Y.; Wang, L.T.; Lin, Y.S.; Liu, B.H. Activation of ERK and JNK signaling pathways by mycotoxin citrinin in human cells (2009), Toxicol. Appl. Pharmacol., 237, 281-287.
[Emmez 2010] Emmez, H.; Yildirim, Z.; Kale, A.; Toenge, M.; Durdag, E.; Boercek, A.O.; Ucankus, L.N.; Dogulu, F.; Kilic, N.; Baykaner, M.K. Anti-apoptotic and neuroprotective effects of alpha-lipoic acid on spinal cord ischemia-reperfusion injury in rabbits (2010), Acta Neurochir. (Wien), 152, 1591-1600.
[Cao 2010] Cao, H.; Qian, H.; Xu, W.; Zhu, W.; Zhang, X.; Chen, Y.; Wang, M.; Yan, Y.; Xie, Y. Mesenchymal stem cells derived from human umbilical cord ameliorate ischemia/reperfusion-induced acute renal failure in rats (2010), Biotechnol. Lett., 32, 725-732.
[Dia 2010] Dia, V.P.; Mejia, E.G. Lunasin promotes apoptosis in human colon cancer cells by mitochondrial pathway activation and induction of nuclear clusterin expression (2010), Cancer Lett., 295, 44-53.
[Djordjevic 2010] Djordjevic, V.V.; Stojanovic, I.; Stankovic-Ferlez, D.; Ristic, T.; Lazarevic, D.; Cosic, V.; Djordjevic, V.B. Plasma nitrite/nitrate concentrations in patients with schizophrenia (2010), Clin. Chem. Lab. Med., 48, 89-94.
[Fouad 2010] Fouad, A.A.; Al-Sultan, A.I.; Yacoubi, M.T.; Gomaa, W. Ameliorative effects of telmisartan in diabetic rats with indomethacin-induced gastric ulceration (2010), Eur. J. Pharmacol., 637, 162-170.
[Aghazadeh 2011] Aghazadeh, S.; Amini, R.; Yazdanparast, R.; Ghaffari, S.H. Anti-apoptotic and anti-inflammatory effects of Silybum marianum in treatment of experimental steatohepatitis (2011), Exp. Toxicol. Pathol., 63, 569-574.